Possible Homo sapiens genes, matched automatically to the figure's text: CGA, LHB, EGR1, BCL2L11

Caption: IH inhibited autophagy and promoted apoptosis in rat cardiomyocte by the signaling pathway, which up-regulated the expression of Egr-1, and then activated Bim and suppressed Beclin-1. Based on the results in this study, IH-induced cardiomyocyte autophagy and apoptosis may be associated with the Egr-1/Bim/Beclin-1 pathway. IH: ischemia/hypoxia; →: promotion; ⊥: suppression.
Paper: Ischemia/hypoxia inhibits cardiomyocyte autophagy and promotes apoptosis via the Egr-1/Bim/Beclin-1 pathway. Bo Su, et al. J Geriatr Cardiol. 2020 May;17(5):284-293. PMC7276312, Figure 6
Pathway figure: Molecular mechanism of inhibiting autophagy and promoting apoptosis through the Egr-1/Bim/Beclin-1 pathway in IH-exposed cardiomyocyte
